One subsystem of iIS312_Amastigote, a genome-scale metabolic model of Trypanosoma cruzi Dm28c: 2 reactions and 2 genes.

1. Succinyl-CoA ligase (GDP-forming), EC 6.2.1.4
   CoA + GTP + Succinate → GDP + Phosphate + Succinyl-CoA  (mitochondria)
   Genes: TCDM_04788 Closed in the default model.

2. Malate dehydrogenase, EC 1.1.1.37, 1.1.1.299
   L-Malate + NAD+ → H+ + NADH + Oxaloacetate  (cytosol)
   Genes: TCDM_07857 Closed in the default model.

Genes: TCDM_04788, TCDM_07857

Subsystem: *Citrate Cycle (TCA)